Type: protein
Organism: Homo sapiens

Curated causal relations that act on it:
CHEK2 (Serine/threonine-protein kinase Chk2) up-regulates the activity of [this protein] by phosphorylation.
  Evidence (PMID 22682245; Homo sapiens): We later observed that [this protein] phosphorylation by Cds1 is necessary for [this protein] association with chromatin in HU treated cells.

Regulated entity: DNA2
Identifier: P51530
Protein name: DNA replication ATP-dependent helicase/nuclease DNA2